Organism: Pseudomonas aeruginosa PAO1
Location: Unknown
General function: cellular amino acid metabolic process, glycine decarboxylation via glycine cleavage system

## Gene Ontology
Component: glycine cleavage complex
Process: cellular amino acid metabolic process; glycine decarboxylation via glycine cleavage system

Protein: glycine cleavage system protein H2 (gcvH2, PA2446)